Pathway figure: Predicted glycolysis and glyconeogenesis pathways and pyruvate metabolism of D
Paper: Metabolic reconstruction and experimental verification of glucose utilization in Desulfurococcus amylolyticus DSM 16532. Barbara Reischl, et al. Folia Microbiol (Praha). 2018;63(6):713-723. PMC6182646, F1

Caption: Predicted glycolysis and glyconeogenesis pathways and pyruvate metabolism of D. amylolyticus DSM 16532. (— // —): not all enzymes of the pathway are indicated. More detailed information on the carbon metabolism of D. amylolyticus DSM 16532 can be found in Supplementary Fig.
